The molecular steps of citrinin biosynthesis in fungi †Electronic supplementary information (ESI) available: All experimental, chromatographic, bioinformatic and spectroscopic details. See DOI: 10.1039/c5sc04027b
The molecular steps of citrinin biosynthesis in fungi †Electronic supplementary information (ESI) available: All experimental, chromatographic, bioinformatic and spectroscopic details. See DOI: 10.1039/c5sc04027b . Yi He, et al. Chem Sci. 2016 Mar 1;7(3):2119-2127. PMC5968754, S1

. Deduced biosynthetic pathway to citrinin 1 (red steps). Boxed compounds purified and characterised. Black steps represent shunts branching from the main pathway. Figures below compound numbers are LCMS RT values (see ESI and ). Unboxed compounds structures inferred.
